Candidate Mus musculus genes, from OCR of the figure and alias matching: Akr1a1, Cyp1b1, oh, Dio1

Caption: The three major pathways of PAH metabolism.
Paper: NNK Reduction Pathway Gene Polymorphisms and Risk of Lung Cancer. Jennifer L. Modesto, et al. Mol Carcinog. 2015 Jun;54(Suppl 1):E94-E102. PMC6296469, F3
Pathway figure: The three major pathways of PAH metabolism
